Relations of Homo sapiens TP73 in Comparative Toxicogenomics Database, through Pathway Commons
Gene-to-gene relations here were derived automatically, often by joining two papers through a shared chemical. They need not mean that one gene acts on the other.

TP73 changes the state of CASP3 [PMID 21801448, 28978663]; CASP8 [PMID 21801448]; PTK2 [PMID 21801448].
TP73 controls expression of ABTB3; ACER2; AOPEP; BAX [PMID 7834749, 11684014, 14729977, 18034190, 18223689, 20100536 and 3 more]; BBC3 [PMID 11463392, 11572983, 14634023, 14684737, 14729977, 18579560 and 11 more]; BCL2 [PMID 21214929]; CAV3; CCNG2; CDKN1A [PMID 10435630, 11804596, 11844794, 12213815, 20100536, 21459846 and 1 more]; CHRNB3; DAPK2 [PMID 28978663]; DEPTOR; FAS [PMID 19615968, 21214929, 21459846, 23365256]; FAXDC2; FBXO32; FGF7; FOLR1; FTL; GADD45A [PMID 37760451]; GRAMD4 [PMID 21127500]; HMGA2 [PMID 21245298]; IL4R [PMID 14678968]; ING4; JMY; KLF6 [PMID 21245298].
TP73 controls expression of MAP1LC3B [PMID 28978663]; MBNL2; MIR151A [PMID 21245298]; MIR181A2; MIR190A [PMID 21245298]; MIR29C [PMID 21245298]; MIR324 [PMID 21245298]; MIR379 [PMID 21245298]; MIR433 [PMID 21245298]; MIR503 [PMID 21245298]; MIR508 [PMID 21245298]; MIR650 [PMID 21245298]; MIR654 [PMID 21245298]; MIR758 [PMID 21245298]; MIR760 [PMID 21245298]; MTURN; MYLK; MYOF; NIBAN1 [PMID 21245298]; NMU; NR1H4; OXA1L; PMAIP1 [PMID 20686837, 21214929, 21516125, 21737676, 37760451]; POLR1H; RPL7P26.
TP73 controls expression of SCD; SEMA3C; SERPINE1 [PMID 21459846]; SIRT2; SMIM14; STARD10; SYT1; TMEM14C; TNFRSF10B [PMID 21214929]; VDR [PMID 17716971]; YPEL1.
TP73 has its expression controlled by E2F1 [PMID 11034215, 11101847, 12766778, 25124555]; MCL1 [PMID 37760451]; PLK1 [PMID 20655883]; RELA [PMID 21737676]; SETD7 [PMID 25124555]; TGFB1 [PMID 30165855]; TP53 [PMID 11314010, 18424558, 18778698]; YAP1 [PMID 21214929].
TP73 has its state changed by ABCB1 [PMID 15861398, 25124555]; ABCC1 [PMID 12018890, 15031205, 23052202]; ABCG2 [PMID 19232821, 25124555]; AKR1B1 [PMID 25124555, 37257577]; AQP9 [PMID 15031205, 15336539, 16968895, 19100828, 23563754, 25953102]; CA1 [PMID 17170001, 23720494]; CAPN1 [PMID 21516125]; CSF3 [PMID 15031205, 22940758]; CXCL8 [PMID 20624995, 28238931]; EGF [PMID 1502195, 17170001]; GCLC [PMID 18556457, 25446071]; HSPA1A [PMID 20624995, 31730894]; HSPA1B [PMID 16513158, 17170001]; IFNA1 [PMID 16005709, 17170001]; IFNA13 [PMID 16005709, 17170001]; IFNG [PMID 17170001, 19306086]; IL1A [PMID 1502195, 9278552, 17170001]; IL1B [PMID 1502195, 17170001]; IL6 [PMID 16513158, 17170001, 20471814, 21333594]; LEP [PMID 10965932, 17170001]; MCOLN1 [PMID 17170001, 20864526]; MIR182 [PMID 17170001, 22045813]; MIR183 [PMID 17170001, 22045813]; MIR96 [PMID 17170001, 22045813]; NBDY [PMID 17170001, 23720494].
TP73 has its state changed by NGB [PMID 17170001, 19154338]; PPCDC [PMID 17170001, 23720494]; PSEN1 [PMID 17170001, 21239495]; SETD7 [PMID 25124555]; SLC11A2 [PMID 17170001, 19306086]; SLC22A4 [PMID 25124555, 37453608]; SLC22A5 [PMID 25124555, 37453608]; SLC29A4 [PMID 25124555, 37453608]; SLC2A1 [PMID 15031205, 17064664]; SLC30A1 [PMID 17170001, 18615482]; SLC30A2 [PMID 17065149, 17126599, 17170001, 17349999, 19494234, 19496757]; SLC30A3 [PMID 17170001, 17349999]; SLC30A5 [PMID 17170001, 17234632]; SLC30A8 [PMID 16984975, 17170001]; SLC31A1 [PMID 14678968, 25594011]; SLC39A1 [PMID 11301334, 12888280, 14525987, 15322118, 17126599, 17170001 and 1 more]; SLC39A4 [PMID 12801924, 14709598, 15322118, 17126599, 17170001, 17202136]; SLC39A6 [PMID 12839489, 17126599, 17170001, 18272141]; SLC39A8 [PMID 17170001, 18390834, 18556457, 25446071]; SLC9A1 [PMID 25124555]; SP1 [PMID 18556457, 25446071]; TNF [PMID 7532385, 16513158, 17170001, 19306086]; TRPM7 [PMID 17170001, 30770447]; TRPV5 [PMID 17170001, 23968883]; TRPV6 [PMID 17170001, 21146870].
TP73 is affected by (6aR,11aS,11bR)-10-acetyl-11-hydroxy-7,7-dimethyl-2,6,6a,7,11a,11b-hexahydro-9H-pyrrolo[1',2':2,3]isoindolo[4,5,6-cd]indol-9-one [PMID 21516125]; (S)-naringenin [PMID 36235125]; 17beta-estradiol [PMID 30165855]; 2-(2-amino-3-methoxyphenyl)chromen-4-one [PMID 15031205]; 4,4'-sulfonyldiphenol [PMID 31601247, 33312107]; 4-hydroxynon-2-enal [PMID 15607904]; 5-aza-2'-deoxycytidine [PMID 19194470]; Arsenic [PMID 25304211]; Arsenic Trioxide [PMID 15031205, 19763917, 20458559, 30145367]; CGP 52608 [PMID 28238834]; Ca ++ [PMID 21516125]; Calpeptin [PMID 21516125]; Copper [PMID 16391388]; Lasiocarpine [PMID 32234424]; N,N,N',N'-tetrakis(2-pyridylmethyl)ethylenediamine [PMID 18778698]; N-methyl-4-phenylpyridinium; Nutlin-3 [PMID 20422343]; Piplartine [PMID 26026911]; Resveratrol [PMID 18347188, 23557933]; S-(1,2-dichlorovinyl)-L-cysteine [PMID 35811015]; U0126 [PMID 12710931]; Zinc deficiency [PMID 18356318]; aflatoxin B1 [PMID 28965971]; apigenin [PMID 19397994]; aprepitant [PMID 30145367].
TP73 is affected by asbestos [PMID 25466987]; benzo[a]pyrene [PMID 20624995, 20862736, 27901495, 32234424]; benzophenanthridine [PMID 23117580]; bexarotene [PMID 19067706]; biphenyl-4-amine [PMID 24857880]; bisphenol A [PMID 31601247, 36235125, 36982678]; cadmium dichloride [PMID 25446071]; chrysin [PMID 18331776, 19397994]; cisplatin [PMID 14678968, 17076661, 20655883, 20686837, 21127500, 21214929 and 5 more]; cobalt dichloride [PMID 25446071]; cyclosporin A [PMID 27989131]; diazinon [PMID 22964155]; doxorubicin [PMID 17716971, 21214929, 25124555]; ethylbenzene [PMID 33438815]; ethylenediaminetetraacetic acid [PMID 25446071]; etoposide [PMID 17716971, 21801448]; fulvestrant [PMID 31601247]; kaempferol [PMID 18331776, 19397994]; lipopolysaccharide [PMID 35811015]; luteolin [PMID 18331776, 19397994]; methyl methanesulfonate [PMID 23649840]; myricetin [PMID 19397994]; myristicin [PMID 24792648]; nickel dichloride [PMID 21466819, 25446071]; pentanal [PMID 26079696].
TP73 is affected by pyrethrins [PMID 35321623]; quercetin [PMID 18331776, 19397994, 36982678]; raloxifene hydrochloride [PMID 19429434]; retinoid [PMID 19067706]; selinexor [PMID 37899423]; sirolimus [PMID 20686837, 21245298]; sodium arsenite [PMID 28589171, 28595984, 29319823, 34032870]; sulforaphane [PMID 27878984]; tert-butyl hydroperoxide [PMID 27509014]; toluene [PMID 33438815]; urethane [PMID 28818685]; valproic acid [PMID 28853863, 29154799, 29201983]; wortmannin [PMID 21214929]; xylene [PMID 33438815]; zearalenone [PMID 28965971].
TP73 is in a complex with E2F1; EP300; GRAMD4; HDAC2; IL4R; MDM2; RORA; RPS27L; RRAD; TP53; TP53AIP1; XPO1.